phenylalanine degradation in an organism that the file does not name
Subsystem of OptFlux repository model iJK849, a genome-scale metabolic model of an organism that the file does not name. It holds 2 reactions.

reaction | equation | compartment | EC | gene rule | PMID
DHBPT | hthbt -> dhbpt + H2O | cytosol | - | - | -
THBT | NADH + H+ + dhbpt -> NAD+ + thbt | cytosol | - | - | -